Candidate Homo sapiens genes, from OCR of the figure and alias matching: SMAD3, SMAD2, SMAD4, POC1A, TGFB1, TGFB2, TGFB3, CALM2, CALM3, PICALM, SNAP91, CALM1, COL6A1, COL6A2, COL6A3, COL6A5, COL6A6, COL7A1, COL8A1, COL8A2, COL9A1, COL9A2, COL9A3, COL10A1, COL11A1, COL11A2, COL12A1, COL13A1, COL14A1, COL15A1, COL16A1, COL17A1, COL18A1, COL19A1, COL20A1, COL21A1, COL22A1, COL23A1, COL24A1, COL25A1, COL26A1, COL27A1, COL28A1, COL1A1, COL1A2, COL4A1, COL4A2, COL4A3, COL4A4, COL4A5, COL4A6, COL5A1, COL5A2, COL5A3, MAP2K7, MAP2K1, MAP2K2, MAPK1, MAPK3, MAPK11, MAPK12, MAPK13, MAPK14, MAPK8, MAPK9, MAPK10, EPHB2, AKT1, AKT2, AKT3, CXCL10, CXCL11, CXCL12, CXCL13, CXCL14, CXCL9, PF4, CXCL1, CXCL2, CXCL3, CXCL5, CXCL6, CXCL8, PPBP, JAK1, JAK2, JAK3, TYK2, SOAT1, STAT1, STAT2, STAT3, STAT4, STAT6, STAT5A, STAT5B

Caption: Schematic illustration of the mechanism by which CaHA/PLGA activates ADSCs. CaHA/PLGA stimulates the calcium signaling pathway, TGF-beta signaling pathway, and chemokine signaling pathway, as well as downstream MAPK, PI3K-AKT, and JAK-STAT pathways, thereby guiding cell survival, migration, proliferation, and differentiation, promoting ECM assembly, and ultimately achieving soft tissue augmentation. Created in https://BioRender.com
Paper: Mossy-textured hydroxyapatite-modified poly (lactic-co-glycolic acid) microspheres promote collagen regeneration via calcium/TGF-β and chemokine signaling pathways in soft tissue augmentation. Dongbiao Chang, et al. Bioact Mater. 2026 Apr;58(NA). PMC12794520, S2
Pathway figure: The mechanism by which CaHA/PLGA activates ADSCs
